# Tau tubulin kinase (TTBK) family
Class: enzyme

Members:
tau tubulin kinase 1: TTBK1 (tau tubulin kinase 1)
tau tubulin kinase 2: TTBK2 (tau tubulin kinase 2)